Lipoyl synthase (lipA, PA2862); also called Lip-syn, LS, Lipoate synthase, Lipoic acid synthase, Sulfur insertion protein lipA

Organism: Pseudomonas aeruginosa PAO1
Location: Cytoplasm
General function: Involved in catalytic activity
Specific function: Catalyzes the radical-mediated insertion of two sulfur atoms into the C-6 and C-8 positions of the octanoyl moiety bound to the lipoyl domains of lipoate-dependent enzymes, thereby converting the octanoylated domains into lipoylated derivatives. Free octanoate is not a substrate for lipA

Reactions
Protein N6-(octanoyl)lysine + 2 Sulfur donor + 2 S-Adenosylmethionine <=> Protein N6-(lipoyl)lysine + 2 L-Methionine + 2 5'-Deoxyadenosine
Octanoyl-[acp] + 2 Sulfur donor + 2 S-Adenosylmethionine <=> Lipoyl-[acp] + 2 L-Methionine + 2 5'-Deoxyadenosine
Octanoyl-[acyl-carrier protein] + 2 a sulfur donor + 2 S-adenosyl-L-methionine => Lipoyl-ACP + 2 L-Methionine + 5'-Deoxyadenosine
Protein N6-(octanoyl)lysine + 2 a sulfur donor + 2 S-adenosyl-L-methionine => Protein N6-(lipoyl)lysine + 2 L-Methionine + 2 5'-Deoxyadenosine
a [lipoyl-carrier protein] N6-octanoyl-L-lysine + 2 S-adenosyl-L-methionine + 2 a sulfurated [sulfur carrier]? + 2 Reduced ferredoxin => Protein N6-(lipoyl)lysine + 2 5'-Deoxyadenosine + 2 L-Methionine + 2 an unsulfurated [sulfur carrier] + 2 Oxidized ferredoxin
[4Fe-4S] iron-sulfur cluster + 2 S-Adenosylmethionine + Hydrogen ion + NAD + octanoate (protein bound) => [2Fe-2S] iron-sulfur cluster + 2 5'-Deoxyadenosine + 2 Iron + lipoate (protein bound) + 2 L-Methionine + NADH

Metabolites
5'-Deoxyadenosine; Hydrogen ion; Hydrogen sulfide; Iron; L-Methionine; NAD; NADH; S-Adenosylmethionine

Gene Ontology
Function: 4 iron, 4 sulfur cluster binding; binding; catalytic activity; iron-sulfur cluster binding; lipoate synthase activity; metal cluster binding; sulfurtransferase activity; transferase activity; transferase activity, transferring sulfur-containing groups
Process: cellular metabolic process; coenzyme metabolic process; cofactor metabolic process; lipoate biosynthetic process; lipoic acid biosynthetic process; lipoic acid metabolic process; metabolic process